Enzyme: TcdB
Species: Homo sapiens
Database: iPTMnet

Substrates (o-glycosylation sites) (5):
- RHOB (ras homolog family member B): T37 (UniProt); PMID 24905543
- CDC42 (cell division cycle 42): T35 (UniProt); PMID 24905543
- RHOC (ras homolog family member C): T37 (UniProt); PMID 24905543
- RHOA (ras homolog family member A): T37 (UniProt); PMID 24905543
- RAC1 (Rac family small GTPase 1): T35 (UniProt); PMID 19744486
